Reactions and enzymes of one metabolic pathway
1. 2 (2E,6E)-farnesyl diphosphate = diphosphate + presqualene diphosphate
   enzyme: presqualene diphosphate synthase (EC 2.5.1.103); squalene synthase (EC 2.5.1.21) [Homo sapiens FDFT1; Mus musculus Fdft1; Saccharomyces cerevisiae S288C ERG9; Arabidopsis thaliana SQS1]; 4,4'-diapophytoene synthase (EC 2.5.1.96)
   note: first step of two-step reaction (R06223, R00702+R02872)   first step of two-step reaction (R07652, R00702+R09793); This reaction is catalyzed by the presqualene diphosphate synthase (SSL-1) enzyme of the green alga |FRAME: TAX-869301|. However, it is also a partial reaction catalyzed by two different enzymes - |FRAME:RXN-13162 "EC 2.5.1.21, squalene synthase"| and |FRAME: RXN-12321 "EC 2.5.1.96, 4,4'-diapophytoene synthase"|. The product, |FRAME: CPD-465|, is only fromed by the presqualene diphosphate synthase of |FRAME: TAX-38881|. In the other two cases, it is never released from the enzyme and is directly converted to the final product, squalene and 4,4'-diapophytoene, respectively.; natural substrates
   ids: KEGG R00702; MetaCyc RXN-12263; SABIO-RK 1080; BRENDA BR49808
2. 4,4'-diaponeurosporenal + H2O + NAD+ = 4,4'-diaponeurosporenoate + NADH + H+
   enzyme:  (EC 1.2.1.M7)
   note: natural substrates
   ids: MetaCyc RXN-9307; BRENDA BR50603_WOP
3. 4,4'-diaponeurosporene + AH2 + O2 = 4,4'-diaponeurosporen-4-al + A + H2O
   enzyme: diapolycopene oxygenase (EC 1.14.99.44);  (EC 1.14.99.M5)
   note: natural substrates, generic
   ids: MetaCyc RXN-9306; BRENDA BS416269
4. 4,4'-diaponeurosporenoate + nucleoside diphosphate-glucose = glucosyl-4,4'-diaponeurosporenoate + nucleoside diphosphate
   enzyme:  (EC 2.4.1.M33)
   note: natural substrates, nucleotide
   ids: MetaCyc RXN-9308
5. glucosyl-4,4'-diaponeurosporenoate + 12-methyltetradecanoyl-coA = staphyloxanthin + coenzyme A
   enzyme:  (EC 2.3.1.M49)
   note: natural substrates
   ids: MetaCyc RXN-9309
6. presqualene diphosphate = 15-cis-4,4'-diapophytoene + diphosphate
   enzyme: 4,4'-diapophytoene synthase (EC 2.5.1.96); no enzyme assigned
   note: Requires Mn2+. Typical of |FRAME: TAX-1280| and some other bacteria such as |FRAME: TAX-28063| sp.  This is one of two reactions catalyzed by the enzyme.; natural substrates
   ids: MetaCyc RXN-9301; BRENDA BR49809
7. 15-cis-4,4'-diapophytoene + FAD = all-trans-4,4'-diapophytofluene + FADH2
   enzyme: 4,4'-diapophytoene desaturase (4,4'-diapolycopene-forming) (EC 1.3.8.2); no enzyme assigned
   note: This is one of several successive reactions catalyzed by 4,4'-diapophytoene desaturase.; natural substrates
   ids: MetaCyc RXN-9303; BRENDA BR49746
8. all-trans-4,4'-diapophytofluene + FAD = all-trans-4,4'-diapo-zeta-carotene + FADH2
   enzyme: no enzyme assigned; 4,4'-diapophytoene desaturase (4,4'-diapolycopene-forming) (EC 1.3.8.2)
   note: natural substrates
   ids: MetaCyc RXN-9304; BRENDA BR49747
9. all-trans-4,4'-diapo-zeta-carotene + FAD = all-trans-4,4'-diaponeurosporene + FADH2
   enzyme: 4,4'-diapophytoene desaturase (4,4'-diapolycopene-forming) (EC 1.3.8.2); no enzyme assigned
   note: This is one of several successive reactions catalyzed by 4,4'-diapophytoene desaturase.; natural substrates
   ids: MetaCyc RXN-9305; SABIO-RK 13047; BRENDA BR49748
Gene names in square brackets are Swiss-Prot proteins with that EC number.

Pathway: staphyloxanthin biosynthesis (MetaCyc pathway; reactions matched in BKMS-react)